MNXR153774: UDPglucose:1,2-diacylglycerol 3-beta-D-glucosyltransferase (n-C18 0)

Reaction: 3-D-glucosyl-1,2-Diacylglycerol (n-C18 0) (MNXM1091598) + UDP (MNXM1102128) = UDP-alpha-D-glucose (MNXM1364019) + 1,2-dioctadecanoylglycerol (MNXM4217)
Not balanced or not checked.

The same reaction in each source database:
- BiGG 12MGDG180 (UDPglucose:1,2-diacylglycerol 3-beta-D-glucosyltransferase (n-C18 0)): H+ + UDP C9H11N2O12P2 + 3-D-glucosyl-1,2-Diacylglycerol (n-C18 0) = 1,2-Diacyl-sn-glycerol (dioctadecanoyl, n-C18:0) + UDPglucose
